Ortholog: intraflagellar transport protein 43
KEGG ortholog K19675
Symbol: IFT43

Diseases
Retinitis pigmentosa (H00527)
Cranioectodermal dysplasia (H00529)
Short-rib thoracic dysplasia (H02157)

Functional classification
KEGG Orthology (KO) > Brite Hierarchies > Protein families: signaling and cellular processes > Cilium and associated proteins
Cilium and associated proteins > Primary cilia and associated proteins > Intraflagellar transport (IFT) complex A

Genes in model organisms
Homo sapiens (human): IFT43
Mus musculus (house mouse): Ift43
Drosophila melanogaster (fruit fly): IFT43
Rattus norvegicus (rat): Ift43
Danio rerio (zebrafish): ift43

References
Arts HH et al. C14ORF179 encoding IFT43 is mutated in Sensenbrenner syndrome. J Med Genet 48:390-5 (2011) doi:10.1136/jmg.2011.088864
